Damage, Lipid bilayer leads to Occurrence, Cytoplasmic vacuolization (kupffer cell)
Key event relationship 842, AOP-Wiki
Upstream event: Damage, Lipid bilayer
Downstream event: Occurrence, Cytoplasmic vacuolization (kupffer cell)

Part of:
- Phospholipase A2 (LPLA2) inhibitors leading to hepatotoxicity (AOP 130)